CELA2A: pathway-derived functional interactions
Reactome functional interaction network. Organism: Homo sapiens.

CELA2A acts on [catalysis] FLG.
CELA2A is acted on by [catalysis] KLK5.